Depiction of potential humoral mechanisms that may contribute to SnPP‐mediated cytoresistance
The NRF2 stimulating agent, tin protoporphyrin, activates protective cytokine pathways in healthy human subjects and in patients with chronic kidney disease. Richard A. Zager, et al. Physiol Rep. 2020 Sep;8(18):e14566. PMC7507518, F7

Depiction of potential humoral mechanisms that may contribute to SnPP‐mediated cytoresistance. In addition to activating the Nrf2 pathway (denoted by asterisks) SnPP activates IL‐10 in spleen and IL‐6/TGF beta 1 in liver (as assessed by their mRNAs). Elevations in their plasma concentrations leads to renal filtration and “organ cross talk”. This allows for these cytoprotective cytokines to contribute to Nrf2’s cytoprotective activities

Text mining of the figure suggests these Homo sapiens genes: IL6, TGFB1, IL10
